iIS312_Trypomastigote: Glutamate metabolism
Organism: Trypanosoma cruzi Dm28c
4 reactions and 2 genes.

reaction | equation | compartment | EC | gene rule | PMID
Glutamate dehydrogenase, mitochondria | L-Glutamate + H2O + Nicotinamide adenine dinucleotide → 2-Oxoglutarate + H+ + Nicotinamide adenine dinucleotide - reduced + Ammonium | mitochondria | 1.4.1.3, 1.4.1.2, 1.4.1.4 | TCDM_03103 | - Closed in the default model.
Glutamate dehydrogenase (NADP), mitochondrial | L-Glutamate + H2O + Nicotinamide adenine dinucleotide phosphate ⇌ 2-Oxoglutarate + H+ + Nicotinamide adenine dinucleotide phosphate - reduced + Ammonium | mitochondria | 1.4.1.13, 1.4.1.3, 1.4.1.4 | TCDM_10134 | -
Glutamate dehydrogenase  NAD | L-Glutamate + H2O + Nicotinamide adenine dinucleotide → 2-Oxoglutarate + H+ + Nicotinamide adenine dinucleotide - reduced + Ammonium | cytosol | 1.4.1.3, 1.4.1.2, 1.4.1.4 | TCDM_03103 | - Closed in the default model.
Glutamate dehydrogenase (NADP) | L-Glutamate + H2O + Nicotinamide adenine dinucleotide phosphate ⇌ 2-Oxoglutarate + H+ + Nicotinamide adenine dinucleotide phosphate - reduced + Ammonium | cytosol | 1.4.1.13, 1.4.1.3, 1.4.1.4 | TCDM_10134 | -

Genes: TCDM_03103, TCDM_10134